Relations of Homo sapiens ALDH1L1 in Recon X, through Pathway Commons
The pairs below are inferred automatically from reactions and complexes. Any citations are for those, not for the pair itself.

ALDH1L1 catalyses a step that follows the step catalysed by ACSS1 [PMID 4140137, 4190298]; ACSS2 [PMID 4140137, 4190298]; ACSS3 [PMID 4140137, 4190298]; ATIC [PMID 2733692, 9378707, 11948179, 14966129]; CYP4F8 [PMID 10405341]; ESD [PMID 4436331, 8460164]; HADH [PMID 10727395]; HSD17B10 [PMID 10727395]; HSD17B4 [PMID 10727395]; MTHFD1 [PMID 1881876, 2733692, 2786332, 3053686, 3871768, 18848533 and 2 more]; MTHFD2L [PMID 2733692, 2786332]; SLC7A9 [PMID 12739169]; TUBA8 [PMID 10727395].
ALDH1L1 catalyses a step that precedes the step catalysed by ATIC [PMID 2733692, 9378707, 11948179, 14966129]; CA1 [PMID 7574487, 11101628, 11172051, 11676494, 14600151]; CA12 [PMID 7574487, 11101628, 11172051, 11676494, 14600151]; CA13 [PMID 7574487, 11101628, 11172051, 11676494, 14600151]; CA2 [PMID 7574487, 11101628, 11172051, 11676494, 14600151]; CA3 [PMID 7574487, 11101628, 11172051, 11676494, 14600151]; CA4 [PMID 7574487, 11101628, 11172051, 11676494, 14600151]; CA7 [PMID 7574487, 11101628, 11172051, 11676494, 14600151]; CA9 [PMID 7574487, 11101628, 11172051, 11676494, 14600151]; DHFR [PMID 2733692, 6504041]; FPGS [PMID 2733692, 10777604]; FTCD [PMID 2733692, 12815595, 18848533]; SHMT1 [PMID 2733692, 8505317, 8611185, 9038835, 9753690, 18848533 and 2 more]; SLC19A1 [PMID 2733692, 11375437, 14770311].
ALDH1L1 controls consumption of 10-formyltetrahydrofolate(2-) [PMID 2733692]; formate.
ALDH1L1 controls production of (6S)-5,6,7,8-tetrahydrofolate(2-) [PMID 2733692]; NADH(2-); carbon dioxide.